Reaction: pratensein (MNXM3703) + a reduced flavin (MNXM728238) + O2 (MNXM735438) = an oxidized flavin (MNXM729100) + 5-hydroxypseudobaptigenin (MNXM735109) + 2 H2O (WATER)
Not balanced or not checked.
Compounds:
- pratensein (MNXM3703; chebi:61323), C16H11O6, charge -1, SMILES COC1=C(O)C=C(C2=COC3=C(C2=O)C(O)=CC([O-])=C3)C=C1
- a reduced flavin (MNXM728238; chebi:62787), C12H11N4O2*, charge 0, SMILES [*]N1C2=CC(C)=C(C)C=C2NC2=C1NC(=O)NC2=O
- O2 (MNXM735438; chebi:15379), O2, charge 0, SMILES O=O
- an oxidized flavin (MNXM729100; chebi:60531), C12H8N4O2*, charge -1, SMILES [*]N1C2=CC(C)=C(C)C=C2N=C2C(=O)[N-]C(=O)N=C21
- 5-hydroxypseudobaptigenin (MNXM735109; chebi:61339), C16H9O6, charge -1, SMILES O=C1C(C2=CC=C3OCOC3=C2)=COC2=C1C(O)=CC([O-])=C2
- H2O (WATER; mnx:WATER), H2O, charge 0, SMILES [H]O[H]

The same reaction in each source database:
- MetaCyc: pratensein + a reduced [NADPH-hemoprotein reductase] + dioxygen => 5-hydroxy-pseudobaptigenin + an oxidized [NADPH-hemoprotein reductase] + 2 H2O

Names: pseudobaptigenin synthase
EC numbers: 1.14.19.63 (pseudobaptigenin synthase)
Source identifiers: MetaCyc RXN-11547
MetaNetX MNXR150581
